Pathway figure: The mitochondrial isoform of phosphoenolpyruvate carboxykinase (PEPCK-M) and glucose homeostasis: has it been overlooked?
Paper: The mitochondrial isoform of phosphoenolpyruvate carboxykinase (PEPCK-M) and glucose homeostasis: has it been overlooked?. Romana Stark, et al. Biochim Biophys Acta. ;1840(4):1313-1330. PMC3943549, F5

Caption: Enzymes, transporters and metabolites involved in the 4 metabolic pathways from mitochondrial oxalacetate to cytosolic PEP. The charge valences of the metabolites that are used by the different transporters are listed as superscripts. The accounting is based on the number of protons equivalents generated (in green) or consumed (in red) by each of the metabolic steps. Synthesis of both ATP and GTP within the mitochondria was assumed to be equivalent to 3 protons, the transport of one ATP out of the mitochondria and glutamate into the mitochondria each consume one proton. Oxidation of mitochondrial NADH pumps 10 protons, while cytosolic translocates 6 via the glycerol-3-phosphate step since the malate aspartate shuttle is not available. Abbreviations: OAA, oxaloacetate; PEP, Phosphoenolpyruvate; CIC, citrate isocitrate transporter; DIC, dicarboxylate transporter; Asp, aspartate; αKG, α-ketoglutarate; Asp/Glu, aspartate glutamate transporter; αKGT, α-ketoglutarate transporter; ANT, adenine nucleotide transporter; Mal, malate; Glu, Glutamate; mtAAT, mitochondrial aspartate aminotransferase, cytAAT, cytosolic aspartate aminotransferase; mtMDH, mitochondrial malate dehydrogenase; cytMDH, cytosolic malate dehydrogenase, mtGlyc-3-PDH, mitochondrial glycerol 3 phosphate dehydrogenase; cytGlyc-3-PDH, cytosolic glycerol-3-phosphate dehydrogenase; NDPK, nucleotide diphosphokinase.
